JUN (Jun proto-oncogene, AP-1 transcription factor subunit) (part 4 of 4)
Homo sapiens, CollecTRI2

Regulator class: DNA-binding transcription factor
Content: signed links from curated resources and from text mining of abstracts (ExTRI2); counts in brackets are statements of an increase or a decrease

Repressed targets, continued:
- APOM: ExTRI2, TRRUST, NTNU Curated (0 up, 5 down); PMID 21454713, 28039587, 34006168
- AQP5: ExTRI2, NTNU Curated (0 up, 5 down); PMID 20522648, 26537593, 32053992
- AQP7: ExTRI2 (0 up, 2 down); PMID 33132060
- AR (androgen receptor): ExTRI2, TRRUST, GEREDB, NTNU Curated (12 up, 17 down); PMID 20148354, 16732317, 8798722, 9591784, 11504717, 15327830, 12917209, 9867253 and 8 more
- ARHGAP5: ExTRI2 (0 up, 2 down); PMID 30250020
- ATP7A: ExTRI2; PMID 23596324, 26170456
- ATXN1: ExTRI2 (0 up, 2 down); PMID 36629882
- BAG3: ExTRI2 (1 up, 1 down); PMID 24140207
- BATF: ExTRI2 (1 up, 1 down); PMID 15226448, 12719594
- BIRC2: ExTRI2 (2 up, 1 down); PMID 12832416, 30077625
- BIRC3 (baculoviral IAP repeat containing 3): ExTRI2, NTNU Curated (2 up, 1 down); PMID 10751398, 12832416, 30077625
- BIRC5: ExTRI2; PMID 20653974, 23041974
- BST2: ExTRI2; PMID 30053425
- BTG1: ExTRI2 (0 up, 2 down); PMID 10366433
- CA9: ExTRI2; PMID 11672442, 8661007, 27431580
- CABIN1: ExTRI2; PMID 23939952
- CASP8: ExTRI2, NTNU Curated; PMID 17922191, 18222423
- CCL8: ExTRI2 (1 up, 1 down); PMID 18981157, 12832416
- CCN3: ExTRI2 (0 up, 4 down); PMID 21618206, 12149257
- CCNL2: ExTRI2; PMID 26486083
- CD320: ExTRI2, NTNU Curated; PMID 20627121
- CD4: ExTRI2 (0 up, 3 down); PMID 7935370, 12829850, 26423947, 18032517
- CD8B: ExTRI2; PMID 21543478
- CDH1 (cadherin 1): ExTRI2, NTNU Curated (3 up, 3 down); PMID 23929433, 30013361, 34973082, 35616702, 32273945, 12168795, 18084253, 21829520
- CDK6: ExTRI2 (4 up, 4 down); PMID 21789792, 34959221, 24710276, 21300982
- CDKN1A: ExTRI2, TRRUST, NTNU Curated, DoRothEA_A (34 up, 45 down); PMID 18094076, 21278055, 12198703, 10506225, 10072388, 10733944, 19628677, 12717415 and 46 more
- CDKN1B: ExTRI2, NTNU Curated (0 up, 7 down); PMID 19959471, 21593789, 12119282, 26701208, 31847788, 31685437
- CDKN2C: ExTRI2 (1 up, 1 down); PMID 22997239, 15107819
- CES1: ExTRI2; PMID 29175444
- CFLAR (CASP8 and FADD like apoptosis regulator): ExTRI2, NTNU Curated (0 up, 7 down); PMID 17070520, 17332355, 18222423
- CGA: NTNU Curated; PMID 11518798, 19131506
- CGB3: ExTRI2, TFactS, GEREDB (0 up, 4 down); PMID 7983049, 10940479
- CHI3L1: ExTRI2 (1 up, 1 down); PMID 28036297, 27575987
- CHRNA7: ExTRI2 (1 up, 1 down); PMID 26273406, 33447242
- CHUK: ExTRI2; PMID 21688155
- CKM: ExTRI2, NTNU Curated (0 up, 4 down); PMID 1313772
- CLDN1: ExTRI2 (2 up, 1 down); PMID 31536749, 36461623
- COX8A: ExTRI2; PMID 20728594
- CPS1: ExTRI2, NTNU Curated (0 up, 4 down); PMID 12602512, 10562461, 11136545
- CRH: ExTRI2, NTNU Curated (1 up, 2 down); PMID 10517666, 24246425, 19615077
- CRHR1: ExTRI2 (0 up, 2 down); PMID 28572045
- CRTC2: ExTRI2 (0 up, 2 down); PMID 35601917
- CTSG: ExTRI2; PMID 7983049
- CXADR (CXADR cell adhesion molecule): ExTRI2; PMID 31776326
- CXCR4: ExTRI2, NTNU Curated (1 up, 1 down); PMID 17130833, 23054609
- CYBA: ExTRI2, GEREDB (1 up, 1 down); PMID 18309110, 26297216
- CYP26A1: ExTRI2; PMID 37997519
- CYP3A4 (cytochrome P450 family 3 subfamily A member 4): ExTRI2 (0 up, 3 down); PMID 31280915, 9794504
- CYP7A1 (cytochrome P450 family 7 subfamily A member 1): ExTRI2, GEREDB (0 up, 8 down); PMID 11278771, 16729332, 30709899, 28302129
- CYP8B1: ExTRI2; PMID 15550563
- DAPK1: ExTRI2 (1 up, 1 down); PMID 22096027
- DCTN6: ExTRI2 (0 up, 3 down); PMID 19959471, 25545366, 12119282, 31847788, 27793172
- DHFR: ExTRI2; PMID 35557753
- DIO2 (iodothyronine deiodinase 2): ExTRI2, TFactS (1 up, 1 down); PMID 17991726
- DNAH8: ExTRI2 (1 up, 1 down); PMID 12957788, 22271589
- DNTT: ExTRI2; PMID 15027905
- DSPP: ExTRI2, GEREDB (0 up, 4 down); PMID 16541662, 24024985
- E2F4: ExTRI2 (1 up, 2 down); PMID 21314641, 22357515, 17637753
- ELAVL1: ExTRI2; PMID 15155837
- ELN: ExTRI2, TRRUST, NTNU Curated, DoRothEA_A (0 up, 11 down); PMID 12135766, 11557580, 11967999, 1281483, 1637804, 10559225
- ENG (endoglin): ExTRI2 (0 up, 2 down); PMID 27306149
- ENKUR: ExTRI2 (0 up, 4 down); PMID 36448053, 35414777, 35114328, 35296779
- ENPP1: NTNU Curated; PMID 21168404
- EOMES (eomesodermin): ExTRI2 (0 up, 2 down); PMID 33390832, 21600798
- ESR2: ExTRI2 (0 up, 3 down); PMID 26899323, 26394174, 16264406, 10633228, 11781824
- FBXW7: ExTRI2; PMID 14739463
- FLG: ExTRI2 (1 up, 7 down); PMID 36067301, 33911503, 33777162, 9315102, 27313009
- FOLR2: ExTRI2 (0 up, 2 down); PMID 12543860
- FOSL2: ExTRI2, GEREDB (1 up, 1 down); PMID 7862446, 36850002, 14627710, 11316763, 15314185, 15380379, 35185927, 22585681
- FOXN1: ExTRI2; PMID 10974538
- FOXO1 (forkhead box O1): ExTRI2; PMID 24631529
- FST: ExTRI2; PMID 18768463
- GATA1: ExTRI2, TFactS (1 up, 1 down); PMID 15314183
- GCH1: ExTRI2, SIGNOR, GEREDB (2 up, 2 down); PMID 16149046
- GIP: ExTRI2; PMID 8428636, 2739653
- GJA3: ExTRI2; PMID 29146153, 15618352
- GJB1: ExTRI2; PMID 20681653
- GLI2: ExTRI2 (1 up, 2 down); PMID 36581088
- GLUL: ExTRI2 (0 up, 4 down); PMID 10453053, 19839866, 10022861
- GPX4 (glutathione peroxidase 4): ExTRI2 (0 up, 3 down); PMID 36670963
- GRIN2A: ExTRI2 (0 up, 2 down); PMID 29581378
- GRIN2C: ExTRI2 (0 up, 2 down); PMID 29581378
- GSTK1: ExTRI2 (1 up, 1 down); PMID 8457190, 8557630, 10666316
- HBZ: ExTRI2, NTNU Curated (2 up, 2 down); PMID 24336657
- HCK: ExTRI2 (2 up, 1 down); PMID 31935288
- HDAC3: ExTRI2; PMID 32024543
- HDAC6: ExTRI2 (0 up, 4 down); PMID 32206120, 25817558
- HES1: NTNU Curated; PMID 11893774
- HK2: ExTRI2; PMID 20148354
- HLA-A: ExTRI2, GEREDB (0 up, 3 down); PMID 8344255, 31915283
- HNF4A: ExTRI2 (0 up, 3 down); PMID 30709899, 37175814, 22902540
- HOTAIR: ExTRI2; PMID 31819506
- HSPA7: ExTRI2 (1 up, 1 down); PMID 17163517
- HSPB7 (heat shock protein family B (small) member 7): ExTRI2; PMID 27632998
- IBSP: ExTRI2, TRRUST, TFactS, GEREDB, NTNU Curated (2 up, 8 down); PMID 23485603, 9084640, 8837013, 18088579, 17372929, 20339243, 18226471, 24495337 and 1 more
- IKBKB: ExTRI2; PMID 21688155
- IL7R: ExTRI2, GEREDB, NTNU Curated (1 up, 1 down); PMID 17442952
- ILK: ExTRI2 (3 up, 2 down); PMID 25889897
- INKA2: ExTRI2; PMID 33188281
- INS: ExTRI2, GEREDB, NTNU Curated (0 up, 6 down); PMID 20424231, 8264634, 14578290, 7862133, 1310538
- ITPR2: ExTRI2 (0 up, 3 down); PMID 29023819
- JDP2: ExTRI2; PMID 23200825, 11602244
- KCNJ4: ExTRI2 (0 up, 2 down); PMID 22099628, 15862945
- KLF15 (KLF transcription factor 15): ExTRI2 (0 up, 4 down); PMID 26692489
- KLK3: ExTRI2, NTNU Curated (1 up, 8 down); PMID 9211894, 15138488, 12799773, 9397199, 15327830, 32713076
- LAG3: ExTRI2; PMID 36597720
- LBP: ExTRI2, TRRUST, DoRothEA_A (3 up, 3 down); PMID 15114678, 9442384, 8668165
- LGALS7: ExTRI2; PMID 23530091
- LHCGR: ExTRI2; PMID 36293309
- LINC01348: ExTRI2; PMID 34140643
- LIPC: ExTRI2 (0 up, 2 down); PMID 11893774
- LPL: ExTRI2, NTNU Curated (0 up, 2 down); PMID 11916942, 12882931, 9519750, 10753956, 18708524, 27687241
- LTBP3: ExTRI2 (1 up, 1 down); PMID 16223572
- MAFA: ExTRI2, GEREDB (0 up, 5 down); PMID 20424231
- MAOA: ExTRI2 (1 up, 1 down); PMID 26841904, 29956632, 15279563
- MAP2: ExTRI2; PMID 30008976
- MBP: ExTRI2, TFactS, NTNU Curated (1 up, 4 down); PMID 11226757, 20720108, 8833086
- MCM4: ExTRI2 (1 up, 1 down); PMID 23264620, 20884074
- MIDN: ExTRI2 (3 up, 1 down); PMID 35241633
- MIR122: ExTRI2; PMID 23791922
- MIR127: ExTRI2, NTNU Curated (0 up, 4 down); PMID 23762330
- MIR145: ExTRI2; PMID 31938095
- MIR200A: ExTRI2 (0 up, 2 down); PMID 33122398, 28057023
- MIR203A: ExTRI2, GEREDB (1 up, 2 down); PMID 19759552, 25689935, 23552555
- MIR206 (microRNA 206): ExTRI2, GEREDB, NTNU Curated (4 up, 2 down); PMID 19721712, 25452104, 26619121
- MIR26B: ExTRI2; PMID 27078844
- MIR30A: ExTRI2 (0 up, 3 down); PMID 27067395
- MIR34C: ExTRI2 (1 up, 1 down); PMID 28580775
- MIR374A: ExTRI2; PMID 29362431
- MIR493: ExTRI2; PMID 33793074
- MIR6089 (microRNA 6089): ExTRI2; PMID 32058212
- MISO1: ExTRI2; PMID 18487146
- MITF: ExTRI2; PMID 26530832
- MLIP: ExTRI2 (1 up, 1 down); PMID 22997239, 17619016
- MLPH: ExTRI2; PMID 37218931
- MMP20: ExTRI2, TRRUST (3 up, 1 down); PMID 17611094
- MPZ (myelin protein zero): NTNU Curated (0 up, 3 down); PMID 7512351
- MSH2: ExTRI2, NTNU Curated (5 up, 1 down); PMID 14500826, 10984493, 33414469
- MTOR (mechanistic target of rapamycin kinase): ExTRI2; PMID 34422997
- MTURN (maturin, neural progenitor differentiation regulator homolog): ExTRI2; PMID 31957809
- MYH6: NTNU Curated; PMID 17720185
- MYOD1: ExTRI2, TFactS, GEREDB, NTNU Curated (2 up, 8 down); PMID 1310896, 8264634, 8120060, 19723510, 11877423, 1331038, 16556763
- NFE2: ExTRI2 (1 up, 3 down); PMID 9047395
- NKX2-1: ExTRI2; PMID 37260320, 36379611
- NPM1: ExTRI2 (2 up, 2 down); PMID 20303727
- NPNT (nephronectin): ExTRI2 (0 up, 2 down); PMID 34645824
- NR3C1: ExTRI2, TFactS, NTNU Curated, DoRothEA_A (5 up, 10 down); PMID 11325517, 9657066, 2169353, 8703946, 10098510, 10453053, 7838155, 2169352 and 8 more
- NRL: ExTRI2, GEREDB (0 up, 2 down); PMID 17189700
- NTF3: ExTRI2 (0 up, 3 down); PMID 10320796, 7733919, 36263167
- NTRK1: ExTRI2, HTRI, DoRothEA_A (1 up, 2 down); PMID 15870692
- P4HA1: ExTRI2 (0 up, 2 down); PMID 23022409
- PAOX: ExTRI2 (0 up, 3 down); PMID 35886868, 24722210
- PAX7: ExTRI2 (1 up, 1 down); PMID 26619121
- PAX8: ExTRI2; PMID 37260320
- PCK1: ExTRI2, NTNU Curated (1 up, 3 down); PMID 19651778, 1325459
- PDCD1: ExTRI2; PMID 37452307
- PDCD4: ExTRI2 (2 up, 4 down); PMID 24865582, 18850008, 32072402, 23827854, 17828298, 20815812
- PDPK1: ExTRI2, GEREDB; PMID 19910471, 23069661
- PDX1: ExTRI2; PMID 30262289
- PDXK: ExTRI2; PMID 17115225
- PEBP1: ExTRI2; PMID 27902472
- PGR: ExTRI2, HTRI, TRRUST, NTNU Curated, DoRothEA_A (3 up, 5 down); PMID 12446585, 14684847, 29870755, 7961858, 15509581
- POSTN: ExTRI2 (2 up, 1 down); PMID 25467797, 31841706
- POU1F1: ExTRI2, NTNU Curated (1 up, 2 down); PMID 8943298, 11722845
- POU2F2 (POU class 2 homeobox 2): ExTRI2; PMID 38206773
- PPARA: ExTRI2, HTRI, TRRUST, TFactS, DoRothEA_A; PMID 18625220, 10542237, 26574507
- PPARG: ExTRI2 (1 up, 2 down); PMID 12457461, 30622240, 24464219, 24411941, 27300265, 36299776
- PPARGC1A: ExTRI2, NTNU Curated (0 up, 5 down); PMID 16729332, 20143420, 20816721
- PRKCE: ExTRI2; PMID 36299231
- PRKN: GOA, NTNU Curated (0 up, 2 down); PMID 21113145
- PROCR: ExTRI2 (1 up, 2 down); PMID 24072481, 29218082, 10570964
- PROX1: ExTRI2 (0 up, 4 down); PMID 38206773
- PRSS21: ExTRI2; PMID 10600542
- PTEN: ExTRI2, NTNU Curated (5 up, 11 down); PMID 16676006, 31896494, 36382785, 18850008, 22978663, 32273945, 30680530, 33898323 and 2 more
- PTGES: ExTRI2; PMID 12832416
- PTGS1: ExTRI2 (1 up, 1 down); PMID 16105649, 20728594, 22429882
- RAB3GAP1: ExTRI2; PMID 23685254
- RAB5A: ExTRI2; PMID 28650977
- RAET1E: ExTRI2; PMID 16365389
- RARG: ExTRI2, TRRUST (1 up, 3 down); PMID 9377582, 8940178, 8603404
- RBBP5: ExTRI2; PMID 37604584
- REG1A: ExTRI2 (1 up, 1 down); PMID 30703484
- RGS4: ExTRI2, NTNU Curated (0 up, 4 down); PMID 21367864, 22545125
- RICTOR: ExTRI2 (0 up, 2 down); PMID 35601917
- ROCK1: ExTRI2; PMID 31938095
- RTN4: ExTRI2 (2 up, 1 down); PMID 33963651, 37506776
- S100A4: ExTRI2; PMID 16199889, 8622894, 11504871
- S100A8: ExTRI2; PMID 12082614
- S100A9: ExTRI2; PMID 12082614
- S1PR2: ExTRI2; PMID 27317945
- SAA1: ExTRI2; PMID 12832416
- SCGB1A1: ExTRI2, TFactS (1 up, 1 down); PMID 14500549, 8321193, 8071346
- SCNN1G: ExTRI2; PMID 26302186
- SDC1: ExTRI2 (1 up, 1 down); PMID 9707168, 36224531
- SERPINA3: ExTRI2, TFactS, SIGNOR, GEREDB (3 up, 1 down); PMID 11027208, 16565071, 10828073, 16303762
- SERPINA7: ExTRI2 (2 up, 1 down); PMID 29385629
- SETD1B: ExTRI2; PMID 37604584
- SFTPA2: ExTRI2 (0 up, 2 down); PMID 10914330
- SFTPB: ExTRI2, GEREDB, NTNU Curated (1 up, 8 down); PMID 10409233, 11368910, 21148742, 35689653, 20418387, 8756333
- SHBG (sex hormone binding globulin): ExTRI2; PMID 22902540
- SLC10A2: ExTRI2, GEREDB, NTNU Curated (4 up, 5 down); PMID 16890608, 12454857, 24309182, 11509565, 17942302, 17964214
- SLC1A3: ExTRI2, NTNU Curated; PMID 17151912, 18371048
- SLC26A3: ExTRI2, NTNU Curated (2 up, 2 down); PMID 1700011, 22159277, 9218534
- SLC2A4: ExTRI2; PMID 18550797, 19558319
- SLC5A5: ExTRI2, TFactS; PMID 37260320, 11573134, 15319451, 35833460
- SMAD2: ExTRI2 (0 up, 3 down); PMID 11371641, 12034730
- SMN1: TRRUST; PMID 15550677
- SOD1: ExTRI2, NTNU Curated (1 up, 4 down); PMID 18586551, 25996379, 16895791, 10666316
- SOX6: ExTRI2 (1 up, 1 down); PMID 21177286, 35942209
- SOX9 (SRY-box transcription factor 9): ExTRI2 (4 up, 3 down); PMID 29245941, 25623042, 33301961, 16099458, 15961395, 29656141
- SPRR2A: ExTRI2, GEREDB (0 up, 2 down); PMID 9129155
- STAT1: ExTRI2; PMID 20436908
- TAS2R64P (taste 2 receptor member 64, pseudogene): ExTRI2 (3 up, 1 down); PMID 12403846, 9166778, 2498085
- TBX21: ExTRI2; PMID 21873234
- TCF3: ExTRI2 (0 up, 2 down); PMID 7862133, 1826660
- TERT: ExTRI2, TRRUST; PMID 20842112, 16135795
- TET1 (tet methylcytosine dioxygenase 1): ExTRI2; PMID 33760331
- THBS1: ExTRI2, TFactS, NTNU Curated (5 up, 6 down); PMID 15365249, 10340386, 11048644, 11642546, 11216860, 36899005, 15618543
- TJP1: ExTRI2; PMID 25838979
- TLR2: ExTRI2; PMID 33006494
- TLX3: ExTRI2; PMID 24908484, 34423634
- TP53: ExTRI2, HTRI, TRRUST, TFactS, NTNU Curated, DoRothEA_A (12 up, 23 down); PMID 17321721, 22859294, 10348347, 10072388, 18604200, 37541584, 22276160, 19584293 and 29 more
- TRIB1: ExTRI2 (1 up, 1 down); PMID 16614379
- TRIB3: ExTRI2; PMID 23637839
- TSHB: ExTRI2; PMID 8428949, 12655183
- TTC5: ExTRI2; PMID 24091941
- UCP1: GEREDB; PMID 9658406
- UGT1A1: ExTRI2 (1 up, 1 down); PMID 15155837, 16274708
- VPS33B: ExTRI2 (2 up, 2 down); PMID 33997178, 31125123, 30944308
- WIF1: ExTRI2 (0 up, 5 down); PMID 29693707, 25185156
- WNT16 (Wnt family member 16): ExTRI2, NTNU Curated; PMID 23475960
- WNT9A: ExTRI2, NTNU Curated (1 up, 1 down); PMID 23475960, 32686768
- YY1 (YY1 transcription factor): ExTRI2 (0 up, 2 down); PMID 8550612, 15586248
- ZEB1: ExTRI2; PMID 25301070, 18805502

Targets with no sign in the literature, given a positive sign by the database's default rules (308):
- ABCA1: ExTRI2; PMID 21070853, 10884428, 11861672
- ACSL3 (acyl-CoA synthetase long chain family member 3): ExTRI2; PMID 37294538
- ADAMTS1: ExTRI2; PMID 20665671
- AGTR2: ExTRI2; PMID 8986458
- AIM2: ExTRI2; PMID 33607116
- ALDH3A1: ExTRI2; PMID 10591537
- ALPP: ExTRI2; PMID 11474129
- ANOS2P: ExTRI2; PMID 11474129
- AP1AR: ExTRI2; PMID 19965873, 15775984
- APLNR (apelin receptor): ExTRI2; PMID 33130016
- APLP1: ExTRI2; PMID 8786110
- AQP1: ExTRI2; PMID 9480747
- ARF1 (ARF GTPase 1): ExTRI2; PMID 16093346
- ART1 (ADP-ribosyltransferase 1): ExTRI2; PMID 33503437
- ASIC3: ExTRI2; PMID 14522957
- ATG16L2: ExTRI2; PMID 37484971
- ATP7B: ExTRI2; PMID 25378584
- AXIN2: ExTRI2; PMID 19521338
- B4GALNT1: ExTRI2; PMID 24102378
- BATF3: TRRUST, DoRothEA_A; PMID 12087103
- BLCAP: ExTRI2; PMID 29655784
- BTG2: ExTRI2; PMID 1713584
- CALCR: ExTRI2; PMID 15073183
- CALR: ExTRI2; PMID 11023411
- CAPG: ExTRI2; PMID 15554385
- CAPN6: ExTRI2; PMID 21255642
- CARTPT: ExTRI2; PMID 11948252
- CAST: GEREDB; PMID 1908791
- CAV1: ExTRI2; PMID 12732217
- CBR3: ExTRI2; PMID 30515697
- CCDC88A: ExTRI2; PMID 37478565
- CCNE1: ExTRI2; PMID 36494864
- CCR5: ExTRI2, NTNU Curated; PMID 15743889
- CD209: ExTRI2; PMID 12957386
- CD22: ExTRI2; PMID 8977319
- CD5: ExTRI2; PMID 7536775
- CD79A: ExTRI2; PMID 7916003
- CD80: ExTRI2; PMID 11359799, 12649745
- CDH3: ExTRI2; PMID 36468795, 37119763
- CDK5R1: TRRUST; PMID 22550165
- CDKN1C: ExTRI2; PMID 31847788, 26211463
- CDKN2D (cyclin dependent kinase inhibitor 2D): ExTRI2; PMID 11402335, 26575790
- CDKN3: ExTRI2; PMID 18094076
- CEACAM1: ExTRI2; PMID 19020551
- CES2: ExTRI2; PMID 31444232
- CH25H: ExTRI2; PMID 34551004
- CHAT (choline O-acetyltransferase): ExTRI2; PMID 12106228, 9590440
- CIITA: ExTRI2; PMID 29693706, 17304627
- CLC: ExTRI2; PMID 30368403
- CNOT9: ExTRI2; PMID 15209511
- CNTF: ExTRI2; PMID 8782859
- COL5A1: TFactS
- CPD: ExTRI2; PMID 16190982
- CRHBP: ExTRI2; PMID 15976007
- CRIPTO3: ExTRI2; PMID 25629528, 9621060
- CRYAA: ExTRI2; PMID 26719333
- CST3: ExTRI2; PMID 10441490
- CTLA4: ExTRI2; PMID 33291616
- CTSS: ExTRI2; PMID 8157683
- CXCL1: ExTRI2, NTNU Curated; PMID 11115149, 38199515
- CYP1B1: ExTRI2; PMID 15523052
- CYP24A1: ExTRI2; PMID 10460017
- CYP2R1: ExTRI2; PMID 24497297
- CYP4F3: ExTRI2; PMID 21208173
- DAGLB: ExTRI2; PMID 37366545
- DBI: ExTRI2; PMID 8964505
- DCC: ExTRI2; PMID 25947198
- DDX21: ExTRI2, TRRUST; PMID 22550165, 18180292
- DISC1: ExTRI2; PMID 24866321
- DLL4: ExTRI2; PMID 29042443
- DLX5: ExTRI2; PMID 35728620
- DMD: ExTRI2; PMID 9373152
- DSTN (destrin, actin depolymerizing factor): ExTRI2; PMID 27632998
- ENDOU: ExTRI2; PMID 11571284
- EPAS1: ExTRI2; PMID 24368849
- EREG: ExTRI2; PMID 17166846, 27808402, 21191649, 19351845
- ESM1: ExTRI2; PMID 31073279
- ETS2: ExTRI2, TRRUST, DoRothEA_A; PMID 22354960, 1888697
- FASN: ExTRI2, NTNU Curated; PMID 23135268, 8567694
- FCGRT: ExTRI2; PMID 26252948
- FGF11: ExTRI2; PMID 15944803
- FGFR1: ExTRI2; PMID 26387545, 27251742
- FLNC: ExTRI2; PMID 27632998
- FOXC1: IntAct; PMID 25303530
- FOXD3: ExTRI2; PMID 30377664
- FOXF1: ExTRI2; PMID 30119690
- FSCN1: ExTRI2; PMID 21475911
- FZD10: ExTRI2; PMID 32273945
- FZD7: ExTRI2; PMID 24897117
- GALNT5: ExTRI2; PMID 31283009
- GAS5: ExTRI2; PMID 31337976
- GATA4 (GATA binding protein 4): ExTRI2; PMID 23589292
- GCM1: ExTRI2; PMID 19289495
- GGT1: ExTRI2; PMID 14684160
- GH1: ExTRI2, NTNU Curated; PMID 18716208
- GJB2: ExTRI2; PMID 12064607
- GLRX: ExTRI2; PMID 12036993
- GM2A: ExTRI2; PMID 9060405, 27518306
- GOSR1: ExTRI2; PMID 21482740
- GOT2: ExTRI2; PMID 11162899
- GPR33: ExTRI2; PMID 20399748
- GPRC5A: ExTRI2, NTNU Curated; PMID 14706456
- GREB1: IntAct; PMID 25303530
- GRIN1: ExTRI2; PMID 9712664
- GSTCD: ExTRI2; PMID 37609638
- GZMA: ExTRI2; PMID 12700414
- HAS1: ExTRI2; PMID 33777162
- HCAR3: ExTRI2; PMID 2496687
- HCLS1: ExTRI2; PMID 15705587
- HEXB: ExTRI2; PMID 8634145
- HFE: ExTRI2; PMID 9931446
- HIPK2: ExTRI2; PMID 32641685
- HLA-DQB2: ExTRI2; PMID 17442952
- HLA-DRA: ExTRI2; PMID 8627152
- HMBS: ExTRI2, NTNU Curated; PMID 2771941, 8599974
- HNF1A (HNF1 homeobox A): ExTRI2; PMID 10352021
- HRAS: ExTRI2; PMID 3056746
- HTR2A: ExTRI2; PMID 15312182
- HTT: ExTRI2; PMID 22399227
- ID2: ExTRI2; PMID 7758976
- IDO1 (indoleamine 2,3-dioxygenase 1): ExTRI2; PMID 30619249
- IER2: ExTRI2; PMID 37983263
- IER5: DoRothEA_A
- IFIT1B (interferon induced protein with tetratricopeptide repeats 1B): ExTRI2; PMID 11398178
- IFNE: NTNU Curated; PMID 24348910
- IFNLR1: ExTRI2; PMID 20372826
- IGF1R: ExTRI2; PMID 24281069
- IGF2R: ExTRI2; PMID 15158672
- IGFBP5: ExTRI2; PMID 20949447
- IL21R: ExTRI2, NTNU Curated; PMID 19617351
- IL36RN: ExTRI2; PMID 26676204
- IL4R: ExTRI2; PMID 26899206
- INSR: ExTRI2; PMID 15862945
- IPO13: ExTRI2; PMID 17652081
- IPO5: ExTRI2; PMID 17652081
- IPO7: ExTRI2; PMID 17652081
- IPO9: ExTRI2; PMID 17652081
- IRAK1: ExTRI2; PMID 22940243
- JMJD1C: ExTRI2; PMID 17549425
- JUP: ExTRI2; PMID 37328487
- KCNJ2: ExTRI2; PMID 27226616
- KCNMB1: ExTRI2; PMID 30631104
- KDM4A: ExTRI2; PMID 17611647
- KDM5A: ExTRI2; PMID 38041811
- KIF18A: NTNU Curated; PMID 19636373
- KL: ExTRI2; PMID 24911970
- KLF1: TFactS
- KLF16 (KLF transcription factor 16): ExTRI2, NTNU Curated; PMID 18472212, 12568728
- KLF2: ExTRI2; PMID 37795100
- KLF6: ExTRI2, GEREDB; PMID 15378003, 37983263
- KRT5: ExTRI2; PMID 9424084
- LAMA3: ExTRI2; PMID 11937633, 12499446, 9252362
- LBR: ExTRI2; PMID 8157663
- LCN1: ExTRI2; PMID 9427546
- LEF1: ExTRI2; PMID 32273945
- LHX8 (LIM homeobox 8): TFactS
- LINC00958: ExTRI2; PMID 31855084
- LINC01133: ExTRI2; PMID 35017464
- LMOD3: ExTRI2; PMID 27632998
- LMTK2 (lemur tail kinase 2): ExTRI2; PMID 29090275
- LTB: ExTRI2; PMID 24517140
- LTC4S: ExTRI2; PMID 10436863
- LTF: TFactS
- M6PR: ExTRI2; PMID 18410487
- MAGEC2: ExTRI2; PMID 35355564
- MAP2K6: NTNU Curated; PMID 16176868
- MAP3K3: ExTRI2; PMID 22689746
- MAP3K7: ExTRI2; PMID 21308681
- MAT2B: ExTRI2; PMID 32827238
- MCAM: ExTRI2; PMID 8292890
- MEIS1: ExTRI2; PMID 22096027
- METRNL: ExTRI2; PMID 27716826
- MGP: ExTRI2, TRRUST, DoRothEA_A; PMID 11425864, 15864013
- MICU1: NTNU Curated; PMID 10618645
- MIPEP: ExTRI2; PMID 10783257
- MIR128-1: ExTRI2; PMID 27893811
- MIR1303: ExTRI2; PMID 33985519
- MIR146B: ExTRI2; PMID 25598707
- MIR184: ExTRI2; PMID 24157866
- MIR298: ExTRI2; PMID 30001751
- MIR29A: ExTRI2; PMID 34493647
- MIR302D: ExTRI2; PMID 29670082
- MIR378A: ExTRI2; PMID 24675662
- MSH6: ExTRI2; PMID 11746986
- MTTP: ExTRI2; PMID 9643353
- MUSTN1: ExTRI2; PMID 16731063
- MYL2: GEREDB; PMID 11269656
- MYL9: NTNU Curated; PMID 20551518
- NCOA2: ExTRI2; PMID 12403846
- NDRG4: ExTRI2; PMID 14693380
- NFIA: ExTRI2; PMID 26405609
- NFIL3: ExTRI2; PMID 35812461
- NFIX: ExTRI2; PMID 26052356
- NFKB2: TRRUST, DoRothEA_A; PMID 7541912
- NHLH2: ExTRI2; PMID 1328219
- NINJ1: ExTRI2; PMID 26792858
- NME1: ExTRI2; PMID 8854401
- NPR3: ExTRI2; PMID 8620881
- NR1D1: ExTRI2; PMID 24252172
- NUPR1: ExTRI2; PMID 33649793
- OGN: ExTRI2; PMID 28383550
- OLFM4: ExTRI2; PMID 25400027
- OLFML2A: ExTRI2; PMID 33993098
- OMD: ExTRI2; PMID 16970923
- PAH: TFactS
- PAM: ExTRI2; PMID 26170456
- PAQR7: ExTRI2; PMID 10200575, 10446065
- PAX5: ExTRI2; PMID 19237549
- PBRM1: ExTRI2; PMID 8289796
- PCK2: TRRUST, GEREDB; PMID 1325459
- PCP2: TFactS
- PCSK6 (proprotein convertase subtilisin/kexin type 6): ExTRI2; PMID 9378725
- PDAP1: ExTRI2; PMID 12003967
- PDHA1: TRRUST, DoRothEA_A; PMID 8476854
- PER2: ExTRI2; PMID 33837202
- PFKP: ExTRI2; PMID 11137296
- PHEX: ExTRI2, NTNU Curated; PMID 20817730
- PHF12: ExTRI2; PMID 2216454
- PHLDA1: ExTRI2; PMID 18641796
- PHOX2B (paired like homeobox 2B): ExTRI2; PMID 25882494
- PKIB: ExTRI2; PMID 22791811
- PLA2G6 (phospholipase A2 group VI): ExTRI2; PMID 24858037
- PLEKHH2: ExTRI2; PMID 27632998
- PMCH: ExTRI2; PMID 9191099
- PNPLA3: ExTRI2; PMID 31793207
- POLD2: TRRUST, DoRothEA_A; PMID 10978529
- POLI (DNA polymerase iota): ExTRI2; PMID 23922701
- POLM: ExTRI2; PMID 23922701
- PRDX2: ExTRI2; PMID 22689746
- PRDX3: ExTRI2; PMID 2583515
- PRDX5: TFactS
- PREPL: ExTRI2; PMID 23321636
- PRH1 (proline rich protein HaeIII subfamily 1): TFactS
- PRKCA: ExTRI2; PMID 32958674, 23616010
- PRPH2 (peripherin 2): ExTRI2; PMID 20447394
- PSMA3: ExTRI2; PMID 16298756
- PWAR1: ExTRI2; PMID 1525853
- RABEP2: ExTRI2; PMID 8027758
- RASSF1: ExTRI2; PMID 25628919
- RASSF10 (Ras association domain family member 10): ExTRI2, NTNU Curated; PMID 23552700
- RBP4: ExTRI2; PMID 15505033
- REV3L: ExTRI2; PMID 14610737
- RHBDD1 (rhomboid domain containing 1): ExTRI2; PMID 23669365
- RHBDF2: ExTRI2; PMID 33335915
- RHOJ: ExTRI2; PMID 32822001
- RIT2: ExTRI2; PMID 17440073
- RNF7: ExTRI2; PMID 17440073
- RUNX1: ExTRI2; PMID 33135824
- RXFP1: ExTRI2; PMID 34972106
- S100A10: ExTRI2; PMID 32439846
- SAMD4B: ExTRI2; PMID 20510020
- SCG5: ExTRI2; PMID 8617287
- SERPINA4: ExTRI2; PMID 7835886
- SERPINB3: NTNU Curated; PMID 2365694
- SERPINB4: ExTRI2; PMID 36791109
- SEZ6: ExTRI2; PMID 9073173
- SFRP1 (secreted frizzled related protein 1): ExTRI2; PMID 16077939
- SLC11A1: ExTRI2; PMID 23187734, 21300803
- SLC17A6 (solute carrier family 17 member 6): ExTRI2; PMID 29123471
- SLC19A1: TRRUST; PMID 11078737
- SLC20A1: TFactS
- SLC22A12: ExTRI2; PMID 31519697
- SLC23A2: ExTRI2; PMID 17643393
- SLC29A1: NTNU Curated; PMID 21145879
- SLC39A14: ExTRI2; PMID 29490098, 19179618
- SLC4A2: ExTRI2; PMID 12225956
- SLC4A4: NTNU Curated; PMID 22243239
- SLC6A4: ExTRI2; PMID 10673778, 9326263
- SLC7A11: ExTRI2, NTNU Curated; PMID 11213471
- SMAD4 (SMAD family member 4): ExTRI2; PMID 32886291, 32273945
- SMARCB1: ExTRI2; PMID 9468224
- SNAP25: ExTRI2, NTNU Curated; PMID 18194215
- SPRY1: ExTRI2; PMID 32243691
- SQSTM1: ExTRI2; PMID 10458914, 30515697
- SRPX2: ExTRI2; PMID 33393109
- SSTR5: ExTRI2; PMID 35686696
- ST3GAL1: ExTRI2; PMID 32737220
- ST6GAL1 (ST6 beta-galactoside alpha-2,6-sialyltransferase 1): ExTRI2; PMID 31076566
- STC1 (stanniocalcin 1): ExTRI2; PMID 18568946, 27459971
- STOM: ExTRI2; PMID 8825639
- TBXAS1: ExTRI2; PMID 10930400
- TCF21: ExTRI2; PMID 23874238
- TCF4 (transcription factor 4): ExTRI2; PMID 19521338, 32273945
- TCL1A: ExTRI2; PMID 22460735
- TEK: ExTRI2; PMID 9837743
- TFF3: NTNU Curated; PMID 10095097
- TGFB1I1: ExTRI2; PMID 31387985
- TGFB3: ExTRI2, NTNU Curated; PMID 16891311
- TGFBI: ExTRI2; PMID 29467493
- THBS2: ExTRI2; PMID 9249061
- THYN1 (thymocyte nuclear protein 1): ExTRI2; PMID 12384300
- TIMP2 (TIMP metallopeptidase inhibitor 2): ExTRI2, TRRUST, DoRothEA_A; PMID 8810321, 19788921
- TLR1: ExTRI2, NTNU Curated; PMID 17664270
- TMEM174: ExTRI2; PMID 24223660
- TNFRSF9: ExTRI2, NTNU Curated; PMID 12706838, 27267778
- TNFSF12: ExTRI2; PMID 29981796
- TOP2A: ExTRI2; PMID 21382456
- TRAF2: ExTRI2; PMID 19283871
- TRIM17 (tripartite motif containing 17): ExTRI2; PMID 25215946
- TRIM63: ExTRI2; PMID 24560681
- TYRP1: ExTRI2; PMID 18410487
- UBC: ExTRI2; PMID 28901494, 8917096
- UBTF: ExTRI2; PMID 11916260
- UCHL1: ExTRI2; PMID 21210816
- USP6: ExTRI2; PMID 9651321
- VGF: ExTRI2; PMID 9084409, 24646654
- WNT7B: ExTRI2; PMID 32686768
- ZNF382: TFactS
